Olfr1418 (MGI:MGI:3031252)
Organism: Mus musculus
Type: Gene Ontology causal activity model

Annotated activities:
- Or10v9 acts causally upstream of or within sensory perception of smell [PMID 14611657]
- Or10v9 acts causally upstream of or within G protein-coupled receptor signaling pathway [PMID 14611657]
- Or10v9 has olfactory receptor activity [PMID 14611657]
Other statements:
- Or10v9 (located in membrane) [PMID 14611657]